Caption: Mechanism of CIC induced Thrombosis: The viral particles enter the host through ACE-2 receptors found on endothelial cells (EC) of respiratory pathway resulting in endothelial activation and dysfunction that leads to pyroptosis and cytokine storm. This in turn causes platelet activation and upregulation of tissue factor (TF) and fragment (1 + 2). The spiked inflammatory response along with downregulation of anticoagulant and fibrinolytic pathway leads to formation of thrombus.
Paper: COVID-19 Induced Coagulopathy (CIC): Thrombotic Manifestations of Viral Infection. Swati Sharma, et al. TH Open. 2022 Jan;6(1):e70-e79. PMC8913175, F3
Pathway figure: COVID-19 Induced Coagulopathy (CIC): Thrombotic Manifestations of Viral Infection
